SynGO synapse annotation of Nsg2
Organism: Mus musculus
Type: Gene Ontology causal activity model
Rationale: Figure 3c: co-immunoprecipitation showed NSG2 can interact with AMPAR subunits GluA1 (GRIA1) and GluA2 (GRIA2) in whole-brain lysate of P0 mouse. Figure 4b,c, 5a: whole-cell patch clamp recordings from primary hippocampal neurons with CRISPR knockout of NSG2 showed a decrease in mEPSC frequency (Fig. 4). In contrast, primary hippocampal neurons overexpressing mCherry (control) and NSG2-mCherry showed an increase in mEPSC amplitude (Fig. 5). Figure 4f, 5c, 5e: immunofluorescence confocal imaging of primary hippocampal neurons with CRISPR control and knockout of NSG2 showed a significant reduction in PSD95 (DLG4) fluorescence intensity in neurons expressing NSG2 KO, no change for GluA1 (GRIA1) and some reduction of GluA2 (GRIA2) intensity (Fig 4.). In contrast, primary hippocampal neurons overexpressing mCherry (control) and NSG2-mCherry showed a significant increase in fluorescence intensity for both GluA1 and GluA2 (Fig. 5). Authors conclude: "These data suggest that NSG2 is sufficient to drive increased surface expression of AMPARs into existing functional synapses, and potentially to a small proportion of previously silent synapses.". Experimental description: Result section: "Since NSG2 colocalizes with and is found in a complex with AMPAR subunits GluA1 and GluA2, we next asked if manipulating NSG2 protein levels would alter AMPAR surface expression as well as excitatory synaptic transmission. Two CRISPR/Cas9 gRNAs were designed using the MIT CRISPR design tool to target the mouse NSG2 locus. A T7 endonuclease cleavage assay determined that both gRNA#1 and gRNA#2 created indels in the NSG2 locus in mouse Neuro-2a neuroblastoma cells."

Annotated activities:
1. activity of Nsg2 [cell-based assay, confocal microscopy, knockout, over expression analysis, patch-clamp recording: PMID 30680309]
   part of: regulation of postsynaptic membrane neurotransmitter receptor levels (occurs in glutamatergic synapse (part of hippocampal formation)) [PMID 30680309]

Gene products: Nsg2